Stressing out or stressing in: Intracellular pathways for SAPK activation
Stressing out or stressing in: Intracellular pathways for SAPK activation. Jongmin Lee, et al. Curr Genet. ;65(2):417-421. PMC6447071, F1

A. The High Osmolarity Glycerol (HOG) pathway. In response to hyper-osmotic shock, two pathway branches are activated at the cell surface by plasma membrane osmosensors, and converge upon Pbs2, the MEK of the HOG pathway. B. Mechanism of Hog1 activation by arsenite. Arsenite (As[III]) is converted to methylarsenite (MAs[III]) by the dimeric methyl transferase Mtq2:Trm122. MAs inhibits Ptp2 and Ptp3, the tyrosine-specific protein phosphatases that maintain Hog1 in a low-activity state. This shifts the equilibrium to phosphorylated (active) Hog1 and relies on basal phosphorylation of Hog1 by MEK Pbs2.

Text mining of the figure suggests these Homo sapiens genes: MAPKAP1, CDC42, STK24, BUB1B, MAP2K1, MAP2K2, MAPK9
